Organism: Homo sapiens
Source: PhosphoSitePlus disease-associated sites

Proteins with increased modification (1):
- CELF1 (CUGBP Elav-like family member 1): S28-p increased (indirect evidence - Akt site, and Akt activity increased in DM1); S28-p increased (DM1-E2 (classic phenotype)); S28-p  (DM1-E1, DM1-CDM, no change); PMID 18570922, 24376746

Disease: myotonic dystrophy type1
